A KEGG ortholog group

This ortholog is TetR/AcrR family transcriptional regulator, regulator of mycofactocin system.
KEGG ortholog K24699
Symbol: mftR

Genes in model organisms
- Mycobacterium tuberculosis H37Rv: Rv0691c
